FAK (protein tyrosine kinase 2)
Homo sapiens, Phospho.ELM

Substrates and sites (4):
- ACTN1 (actinin alpha 1): Y12
- PTK2 (protein tyrosine kinase 2): Y576; Y577; Y397
- PXN (paxillin): Y118; Y31
- SH3GL1 (SH3 domain containing GRB2 like 1, endophilin A2): Y315
